triphenylethylene
Rattus norvegicus, Comparative Toxicogenomics Database, MeSH C037749

Triphenylethylene binds to protein:
- Ar (PMID 14565775)
